Ortholog: ubiquitin carboxyl-terminal hydrolase 9/24
KEGG ortholog K11840
Symbol: USP9_24
EC: 3.4.19.12

Diseases:
  X-linked intellectual developmental disorder (H00480)
  X-linked syndromic intellectual developmental disorder (H00658)
  Azoospermia (H00890)
  Y-linked spermatogenic failure (H02534)

Functional classification:
  KEGG Orthology (KO) > Brite Hierarchies > Protein families: metabolism > Peptidases and inhibitors
  KEGG Orthology (KO) > Brite Hierarchies > Protein families: genetic information processing > Ubiquitin system
  Enzymes > 3. Hydrolases > 3.4  Acting on peptide bonds (peptidases) > 3.4.19  Omega peptidases > 3.4.19.12  ubiquitinyl hydrolase 1
  Peptidases and inhibitors > Cysteine peptidases > Family C19: ubiquitin-specific protease family
  Ubiquitin system > Deubiquitinating enzyme (DUB) > Ubiquitin-specific proteases (UBPs) > UBP/USP

Genes in model organisms:
  Homo sapiens (human): USP24, USP9X, USP9Y
  Mus musculus (house mouse): Usp9y, Usp9x, Usp24
  Drosophila melanogaster (fruit fly): faf
  Caenorhabditis elegans (nematode): T24B8.7
  Rattus norvegicus (rat): Usp9y, Usp24, Usp9x
  Danio rerio (zebrafish): usp24, usp9

Cross-references:
  GO: 0004843

References:
  Wu YR et al. Ubiquitin specific proteases USP24 and USP40 and ubiquitin thiolesterase UCHL1 polymorphisms have synergic effect on the risk of Parkinson's disease among Taiwanese. Clin Chim Acta 411:955-8 (2010) doi:10.1016/j.cca.2010.03.013
  Dupont S et al. FAM/USP9x, a deubiquitinating enzyme essential for TGFbeta signaling, controls Smad4 monoubiquitination. Cell 136:123-35 (2009) doi:10.1016/j.cell.2008.10.051
